MNXR166403: L-cysteinyl-tRNA(Pro)

Reaction: L-cysteinyl-tRNA(Pro) + H2O = tRNA(Pro) + L-cysteine
Not balanced or not checked.
Compounds:
- L-cysteinyl-tRNA(Pro) (MNXM1091291; rheaG:9701)
- H2O (WATER; mnx:WATER), H2O, charge 0, SMILES [H]O[H]
- tRNA(Pro) (MNXM1091292; rheaG:9702)
- L-cysteine (MNXM738068; chebi:35235), C3H7NO2S, charge 0, SMILES [NH3+][C@@H](CS)C(=O)[O-]
EC numbers: 3.6.1.n2 (L-cysteinyl-tRNA(Pro))

The same reaction in each source database:
- Rhea 25351: L-cysteinyl-tRNA(Pro) + H2O = tRNA(Pro) + L-cysteine + H(+)
